NDUFAF2
Type: protein
Organism: Homo sapiens
Identifier: Q8N183
Protein name: NADH dehydrogenase [ubiquinone] 1 alpha subcomplex assembly factor 2

Curated causal relations that act on it:
- TFEB (Transcription factor EB) increases the expression of NDUFAF2 by transcriptional regulation (indirect).
  Evidence (PMID 33176151): Genes responsive to high, sustained levels of nuclear TFEB induced by Torin treatment included CTSF, NPC2, BLOC1S3, and BLOC1S2, which function in lysosomal degradation, transport, and biogenesis; NDUFS4, NDUFA13, NDUFA8, NDUFA1, NDUFB10, and NDUFAF2, subunits of mitochondrial NADH dehydrogenase; PPARG and PPARGC1A, a nuclear receptor and co-factor regulating lipid metabolism; and BHLHE40 and BHLHE41, two transcriptional repressors (Figures 4B and 4D; Table S4).